# MIURA_W/G_OXIDATIVE-STRESS_UP

Organism: Arabidopsis thaliana
Source: PlantGSEA

Up-Entity List : Down W vs G -Response to oxidative stress-Fold change >= 2.0 custom selection (Table S1 PubmedID:20400527)

The yellow variegated2 (var2) mutant in Arabidopsis thaliana has been studied as a typical leaf-variegated mutant whose defect results from the lack of FtsH2 metalloprotease in chloroplasts. The var2 green sectors suffer from photo-oxidative stress and accumulate high levels of reactive oxygen species (ROS) because of compromised Photosystem II repair. This study investigated and compared microarray-based expression profiles of green and white sectors of var2 leaves. Results suggest that ROS that accumulate in chloroplasts of var2 green sectors do not cause much significant change in the transcriptional profile related to ROS signalling and scavenging. By contrast, transcriptome in the white sectors apparently differs from those in the green sectors and wild type. Numerous genes related to photosynthesis and chloroplast functions were repressed in the white sectors. Furthermore, many genes related to oxidative stress were up-regulated. Among them, ROS scavenging genes were specifically examined, such as Cu/Zn superoxide dismutase 2 (CSD2), that were apparently up-regulated in white but not in the green sectors. Up-regulation of CSD2 appears to be partly attributable to the lack of a microRNA (miR398) in the white sectors. It was concluded that the white sectors exhibit a response to oxidative and other stresses, including CSD2 up-regulation, which might be commonly found in tissues with abnormal chloroplast differentiation

Genes (22):
AT1G07400 AT1G52560 AT2G21640 AT2G29500 AT4G37530 AT5G06730 AT5G16980 CSD1 CSD2 ERD5 FER1 GPX2 GPX7 GSTF6 Hop3 HSFA2 HSP17.6A HSP21 HSP70 PA2 SAG21 SAPX

Authors: Liming Lai and Xijin Ge
Collection: Literature
